Curated chemical-gene interactions, Comparative Toxicogenomics Database
Organism: Rattus norvegicus

Effects on cell and tissue processes:
- the compound results in decreased regulation of blood pressure, in Blood Vessels (PMID 8667194)
- the compound results in increased vasodilation, in Kidney, Blood Vessels (PMID 8667194)

Compound: aranidipine (MeSH C059427)
